Functional Analysis of the Cytoskeleton Protein MreB from Chlamydophila pneumoniae
Functional Analysis of the Cytoskeleton Protein MreB from Chlamydophila pneumoniae . Ahmed Gaballah, et al. PLoS One. 2011;6(10):e25129. PMC3187750, Figure 7

A complete cycle of lipid II biosynthesis and processing, including translocation to the outside and recycling of the bactoprenol carrier, needs to be maintained for co-ordinated function of the cell division machinery (which may consist of FtsW, FtsI, FtsH, FtsK and FtsY). The actin ortholog MreB functionally organizes MurF, MraY and MurG and directs lipid II biosynthesis to the septum. The synthesized precursor is translocated to the outside where the release of the bactoprenol carrier is catalyzed through the activity of FtsI and PBP2 (as well as probably AmiA). Question marks and dashed arrows indicate steps of the proposed pathway that remain to be elucidated. (GlcNAc: N-acetylglucosamine; MurNAc: N-acetylmuramic acid).

Automatic matches of the figure's words to Homo sapiens gene names (unchecked): TRIM54
